Curated chemical-gene interactions, Comparative Toxicogenomics Database
Organism: organism not stated

The compound affects the susceptibility to protein:
- FGF2 (PMID 19199859)

Compound: 3-benzyl-5-((2-nitrophenoxy)methyl)dihydrofuran-2(3H)-one (MeSH C553471)
